MNXR152564: beta-1,4-mannosyl-glycoprotein 4-beta-N-acetylglucosaminyltransferase

Reaction: UDP + H(+) + a {beta-D-GlcNAc-(1->2)-alpha-D-Man-(1->3)-[beta-D-GlcNAc-(1->2)-alpha-D-Man-(1->6)]-[beta-D-GlcNAc-(1->4)]-beta-D-Man-(1->4)-beta-D-GlcNAc-(1->4)-beta-D-GlcNAc}-N-Asn-[protein] = UDP-N-acetyl-alpha-D-glucosamine + N(4)-{beta-D-GlcNAc-(1->2)-alpha-D-Man-(1->3)-[beta-D-GlcNAc-(1->2)-alpha-D-Man-(1->6)]-beta-D-Man-(1->4)-beta-D-GlcNAc-(1->4)-beta-D-GlcNAc}-L-Asn residue
Mass and charge balanced.
Compounds:
- UDP (MNXM1102128; chebi:58223), C9H11N2O12P2, charge -3, SMILES O=C1C=CN([C@@H]2O[C@H](COP(=O)([O-])OP(=O)([O-])[O-])[C@@H](O)[C@H]2O)C(=O)N1
- H(+) (MNXM1; mnx:PROTON), H, charge 1, SMILES [H+]
- a {beta-D-GlcNAc-(1->2)-alpha-D-Man-(1->3)-[beta-D-GlcNAc-(1->2)-alpha-D-Man-(1->6)]-[beta-D-GlcNAc-(1->4)]-beta-D-Man-(1->4)-beta-D-GlcNAc-(1->4)-beta-D-GlcNAc}-N-Asn-[protein] (MNXM729026; metacycM:2-4-2-N-linked-Glycan), C62H101N7O42*2, charge 0, SMILES [*]N[C@@H](CC(=O)N[C@@H]1O[C@H](CO)[C@@H](O[C@@H]2O[C@H](CO)[C@@H](O[C@@H]3O[C@H](CO[C@H]4O[C@H](CO)[C@@H](O)[C@H](O)[C@@H]4O[C@H]4O[C@H](CO)[C@@H](O)[C@H](O)[C@H]4NC(C)=O)[C@@H](O[C@@H]4O[C@H](CO)[C@@H](O)[C@H](O)[C@H]4NC(C)=O)[C@H](O[C@H]4O[C@H](CO)[C@@H](O)[C@H](O)[C@@H]4O[C@@H]4O[C@H](CO)[C@@H](O)[C@H](O)[C@H]4NC(C)=O)[C@@H]3O)[C@H](O)[C@H]2NC(C)=O)[C@H](O)[C@H]1NC(C)=O)C([*])=O
- UDP-N-acetyl-alpha-D-glucosamine (MNXM1104529; chebi:57705), C17H25N3O17P2, charge -2, SMILES CC(=O)N[C@H]1[C@@H](OP(=O)([O-])OP(=O)([O-])OC[C@H]2O[C@@H](N3C=CC(=O)NC3=O)[C@H](O)[C@@H]2O)O[C@H](CO)[C@@H](O)[C@@H]1O
- N(4)-{beta-D-GlcNAc-(1->2)-alpha-D-Man-(1->3)-[beta-D-GlcNAc-(1->2)-alpha-D-Man-(1->6)]-beta-D-Man-(1->4)-beta-D-GlcNAc-(1->4)-beta-D-GlcNAc}-L-Asn residue (MNXM728826; chebi:60651), C54H88N6O37*2, charge 0, SMILES [*]N[C@@H](CC(=O)N[C@@H]1O[C@H](CO)[C@@H](O[C@@H]2O[C@H](CO)[C@@H](O[C@@H]3O[C@H](CO[C@H]4O[C@H](CO)[C@@H](O)[C@H](O)[C@@H]4O[C@@H]4O[C@H](CO)[C@@H](O)[C@H](O)[C@H]4NC(C)=O)[C@@H](O)[C@H](O[C@H]4O[C@H](CO)[C@@H](O)[C@H](O)[C@@H]4O[C@@H]4O[C@H](CO)[C@@H](O)[C@H](O)[C@H]4NC(C)=O)[C@@H]3O)[C@H](O)[C@H]2NC(C)=O)[C@H](O)[C@H]1NC(C)=O)C([*])=O
EC numbers: 2.4.1.144 (beta-1,4-mannosyl-glycoprotein 4-beta-N-acetylglucosaminyltransferase)

The same reaction in each source database:
- MetaCyc 2.4.1.144-RXN: UDP-N-acetyl-alpha-D-glucosamine + Man3(GlcNAc)4-[protein] => a {beta-D-GlcNAc-(1->2)-alpha-D-Man-(1->3)-[beta-D-GlcNAc-(1->2)-alpha-D-Man-(1->6)]-[beta-D-GlcNAc-(1->4)]-beta-D-Man-(1->4)-beta-D-GlcNAc-(1->4)-beta-D-GlcNAc}-N-Asn-[protein] + UDP + H+
- ModelSEED rxn48086: UDP-N-acetylglucosamine + 2-2-N-linked-Glycan = UDP + 2-4-2-N-linked-Glycan
